Pathway figure: Structural Basis of Resistance to Anti-Cytochrome bc1 Complex Inhibitors: Implication for Drug Improvement
Paper: Structural Basis of Resistance to Anti-Cytochrome bc1 Complex Inhibitors: Implication for Drug Improvement. Lothar Esser, et al. Curr Pharm Des. ;20(5):704-724. PMC4788501, F1

Caption: Cellular components shown include mitochondria, plasma membrane, ER and vacuole. On the mitochondrial inner membrane (IM), the five respiratory chain components are shown and labeled sequentially as I – V. Their basic functions in Oxphos are also illustrated. Additionally, the alternative oxidase (AOX) is shown, which bypasses the bc1 by sending electrons from ubiquinol directly to oxygen. Inhibitors of cyt bc1 are shown as filled hexagons, whose uptake may require assistance of uptake transporters. Resistance to bc1 inhibitors can arise if the cellular accumulation of the inhibitors is reduced, which includes blockage of uptake pathway, active transport by efflux ABC transporters, getting pumped into vacuoles, or chemically modified by cyt P450s. Additionally, mutations in bc1 can lead to resistance.
